Organism: Escherichia coli K-12
EC: 5.1.3.22

Function:
Involved in intramolecular oxidoreductase activity, interconverting aldoses and ketoses. Catalyzes the isomerization of L-xylulose-5-phosphate to L-ribulose-5-phosphate. Is involved in the anaerobic L-ascorbate utilization.

Reactions catalysed:
Xylulose 5-phosphate =>  L-ribulose 5-phosphate
L-xylulose -5-phosphate =>  L-ribulose 5-phosphate

Enzyme or complex: L-xylulose 5-phosphate 3-epimerase (L-ribulose-5-phosphate 3-epimerase ulaE, ulaE, UniProt P39305)